Category: HEK293
Organism: Homo sapiens
Source: UniProt tissue, tissue

Members (3):
AKT1S1, PLEKHO1, RAB6C